2-amino-1-methyl-6-phenylimidazo(4,5-b)pyridine
organism not stated, Comparative Toxicogenomics Database, MeSH C049584

Interactions in context:
- ABCG2 protein results in decreased uptake of 2-amino-1-methyl-6-phenylimidazo(4,5-b)pyridine (PMID 15917307)
- 2-(2-amino-3-methoxyphenyl)-4H-1-benzopyran-4-one promotes the reaction [2-amino-1-methyl-6-phenylimidazo(4,5-b)pyridine promotes the reaction [[Dexamethasone co-treated with INS protein co-treated with PRL protein] results in increased expression of CTNNB1 mRNA]] (PMID 11751460)
- [[2-amino-1-methyl-6-phenylimidazo(4,5-b)pyridine co-treated with [Dexamethasone co-treated with INS protein co-treated with PRL protein]] results in increased activity of STAT5A protein] which results in increased expression of CTNNB1 mRNA (PMID 11751460)
- [[2-amino-1-methyl-6-phenylimidazo(4,5-b)pyridine co-treated with [Dexamethasone co-treated with INS protein co-treated with PRL protein]] results in increased expression of STAT5A protein modified form] which results in increased expression of CTNNB1 mRNA (PMID 11751460)
- 2-amino-1-methyl-6-phenylimidazo(4,5-b)pyridine promotes the reaction [[Dexamethasone co-treated with INS protein co-treated with PRL protein] results in increased expression of CTNNB1 mRNA] (PMID 11751460)
- [alpha-cyano-(3,4-dihydroxy)-N-benzylcinnamide results in decreased activity of JAK2 protein] inhibits the reaction [2-amino-1-methyl-6-phenylimidazo(4,5-b)pyridine promotes the reaction [[Dexamethasone co-treated with INS protein co-treated with PRL protein] results in increased expression of CTNNB1 mRNA]] (PMID 11751460)
- CYP1A2 protein results in increased activity of 2-amino-1-methyl-6-phenylimidazo(4,5-b)pyridine (PMID 17909072)
- CYP1A2 protein results in increased metabolism of 2-amino-1-methyl-6-phenylimidazo(4,5-b)pyridine (PMID 17909072)
- [CYP1A2 protein results in increased metabolism of 2-amino-1-methyl-6-phenylimidazo(4,5-b)pyridine] which results in increased chemical synthesis of 2-hydroxyamino-1-methyl-6-phenylimidazo(4,5-b)pyridine (PMID 17909072)
- [RTKI cpd results in decreased activity of EGFR protein] inhibits the reaction [[[2-amino-1-methyl-6-phenylimidazo(4,5-b)pyridine results in increased phosphorylation of MAPK1 protein] co-treated with [2-amino-1-methyl-6-phenylimidazo(4,5-b)pyridine results in increased phosphorylation of MAPK3 protein]] results in increased phosphorylation of ELK1 protein] (PMID 18056474)
- 2-(2-amino-3-methoxyphenyl)-4H-1-benzopyran-4-one inhibits the reaction [[[2-amino-1-methyl-6-phenylimidazo(4,5-b)pyridine results in increased phosphorylation of MAPK1 protein] co-treated with [2-amino-1-methyl-6-phenylimidazo(4,5-b)pyridine results in increased phosphorylation of MAPK3 protein]] results in increased phosphorylation of ELK1 protein] (PMID 18056474)
- [[2-amino-1-methyl-6-phenylimidazo(4,5-b)pyridine results in increased phosphorylation of MAPK1 protein] co-treated with [2-amino-1-methyl-6-phenylimidazo(4,5-b)pyridine results in increased phosphorylation of MAPK3 protein]] results in increased phosphorylation of ELK1 protein (PMID 18056474)
- NAT2 protein results in increased acetylation of 2-amino-1-methyl-6-phenylimidazo(4,5-b)pyridine (PMID 19666988)
